PEBP1: innate immunity interactions
Curated in InnateDB. Organism: Homo sapiens.

ALOX15 physically associates with PEBP1 and RAF1 (physical association). anti bait coimmunoprecipitation, bronchial epithelial cell, PMID 21831839
PEBP1 physically associates with ALOX15 (physical association). anti bait coimmunoprecipitation, bronchial epithelial cell, PMID 21831839
PEBP1 physically associates with RAF1 (physical association). anti bait coimmunoprecipitation, epithelial cell, bronchial epithelial cell, PMID 21831839
RAF1 physically associates with PEBP1 (physical association). anti bait coimmunoprecipitation, bronchial epithelial cell, PMID 21831839